Organism: Homo sapiens

Regulation collected from pathway and interaction resources:
AR (Androgen receptor) regulates transcription of [this gene product] [HTRIdb; PMID 20610535]

Intercellular roles and location: plasma membrane, transmembrane

Target: POPDC2
Identifier: Q9HBU9
Protein name: Popeye domain-containing protein 2